MNXR107954: S-adenosyl-L-methionine:sterigmatocystin 8-O-methyltransferase

Reaction: S-adenosyl-L-homocysteine + H(+) + 8-O-methylsterigmatocystin = S-adenosyl-L-methionine + sterigmatocystin
Mass and charge balanced.
EC numbers: 2.1.1.110 (sterigmatocystin 8-O-methyltransferase)

The same reaction in each source database:
- KEGG R03111 (S-adenosyl-L-methionine:sterigmatocystin 8-O-methyltransferase): S-Adenosyl-L-methionine + Sterigmatocystin <=> S-Adenosyl-L-homocysteine + O-Methylsterigmatocystin
- MetaCyc 2.1.1.110-RXN: S-adenosyl-L-methionine + sterigmatocystin => 8-O-methylsterigmatocystin + S-adenosyl-L-homocysteine + H+
- Rhea 15561: sterigmatocystin + S-adenosyl-L-methionine = 8-O-methylsterigmatocystin + S-adenosyl-L-homocysteine + H(+)
- ModelSEED rxn02231 (S-adenosyl-L-methionine:sterigmatocystin 8-O-methyltransferase; O-methyltransferase II; R03111; S-adenosyl-L-methionine:sterigmatocystin 7-O-methyltransferase (incorrect); sterigmatocystin 7-O-methyltransferase (incorrect); sterigmatocystin 8-O-methyltransferase; sterigmatocystin methyltransferase): S-Adenosyl-L-methionine + Sterigmatocystin = S-Adenosyl-homocysteine + H+ + O-Methylsterigmatocystin
